MNXR192617: ganglioside galactosyltransferase

Reaction: UDP (MNXM1102128) + a ganglioside GM1a (MNXM1105924) = N-Acetyl-D-galactosaminyl-(N-acetylneuraminyl)-D-galactosyl-D-glucosylceramide (MNXM1103863) + UDP-alpha-D-galactose (MNXM1104754)
Not balanced or not checked.
Compounds:
- UDP (MNXM1102128; chebi:58223), C9H11N2O12P2, charge -3, SMILES O=C1C=CN([C@@H]2O[C@H](COP(=O)([O-])OP(=O)([O-])[O-])[C@@H](O)[C@H]2O)C(=O)N1
- a ganglioside GM1a (MNXM1105924; metacycM:CPD-7188), C56H95N3O31*, charge -1, SMILES [*]C(=O)N[C@@H](CO[C@@H]1O[C@H](CO)[C@@H](O[C@@H]2O[C@H](CO)[C@H](O[C@@H]3O[C@H](CO)[C@H](O)[C@H](O[C@@H]4O[C@H](CO)[C@H](O)[C@H](O)[C@H]4O)[C@H]3NC(C)=O)[C@H](O[C@]3(C(=O)[O-])C[C@H](O)[C@@H](NC(C)=O)[C@H]([C@H](O)[C@H](O)CO)O3)[C@H]2O)[C@H](O)[C@H]1O)[C@H](O)/C=C/CCCCCCCCCCCCC
- N-Acetyl-D-galactosaminyl-(N-acetylneuraminyl)-D-galactosyl-D-glucosylceramide (MNXM1103863; keggC:C04884), C50H86N3O26*, charge 0, SMILES [*]C(=O)N[C@@H](CO[C@@H]1O[C@H](CO)[C@@H](O[C@@H]2O[C@H](CO)[C@H](O[C@@H]3O[C@H](CO)[C@H](O)[C@H](O)[C@H]3NC(C)=O)[C@H](O[C@]3(C(=O)O)C[C@H](O)[C@@H](NC(C)=O)[C@H]([C@H](O)[C@H](O)CO)O3)[C@H]2O)[C@H](O)[C@H]1O)[C@H](O)/C=C/CCCCCCCCCCCCC
- UDP-alpha-D-galactose (MNXM1104754; chebi:66914), C15H22N2O17P2, charge -2, SMILES O=C1C=CN([C@@H]2O[C@H](COP(=O)([O-])OP(=O)([O-])O[C@H]3O[C@H](CO)[C@H](O)[C@H](O)[C@H]3O)[C@@H](O)[C@H]2O)C(=O)N1
EC numbers: 2.4.1.62 (ganglioside galactosyltransferase)

The same reaction in each source database:
- MetaCyc GANGLIOSIDE-GALACTOSYLTRANSFERASE-RXN: UDP-alpha-D-galactose + a ganglioside GM2 => a ganglioside GM1a + H+ + UDP
